Organism: Homo sapiens

Regulation collected from pathway and interaction resources:
1. KAT8+MSL1+MSL2+MSL3 complex inhibits [this gene product] [SIGNOR; PMID 21726816]
2. SLBP (Histone RNA hairpin-binding protein) activates [this gene product] [SIGNOR; PMID 19155325]
3. STK4 (Serine/threonine-protein kinase 4) acts on [this gene product] [dbPTM; PMID 12757711]
4. FOXP3 (Forkhead box protein P3) regulates transcription of [this gene product] [HTRIdb; PMID 20554955]
5. Phosphorylation at Ser15 by STK4 [dbPTM; PMID 12757711]
6. Monoubiquitination at Lys35 by MSL3 [SIGNOR; PMID 21726816]; MSL1 [SIGNOR; PMID 21726816]; MSL2 [SIGNOR; PMID 21726816]; KAT8 [SIGNOR; PMID 21726816]

Intercellular roles and location: ecm, intracellular

Target: H2BC13
Identifier: Q99880
Protein name: Histone H2B type 1-L